Organism: Escherichia coli O157:H7 (strain EC4115 / EHEC)

Regulator: Arginine repressor, gene argR (ECH74115_4554), UniProt B5YSW3
  Location: Cytoplasm
  Function: Regulates arginine biosynthesis genes.

Sub-pathway: L-ornithine from N(2)-acetyl-L-ornithine (linear)
Step 1 of 1: Acetylornithine deacetylase, gene argE (ECH74115_5417), UniProt B5Z059, EC 3.5.1.16
  N(2)-acetyl-L-ornithine + H2O = L-ornithine + acetate [RHEA:15941]
  Cofactors: Zn(2+), Co(2+), glutathione
  Location: Cytoplasm
  Evidence for the pathway: by sequence model

Sub-pathway: L-arginine from L-ornithine and carbamoyl phosphate
Step 2 of 3: Argininosuccinate synthase, gene argG (ECH74115_4494), UniProt B5YS62, EC 6.3.4.5
  L-citrulline + L-aspartate + ATP = 2-(N(omega)-L-arginino)succinate + AMP + diphosphate + H(+) [RHEA:10932]
  Location: Cytoplasm
  Evidence for the pathway: by sequence model
Step 3 of 3: Argininosuccinate lyase, gene argH (ECH74115_5420), UniProt B5Z062, EC 4.3.2.1
  2-(N(omega)-L-arginino)succinate = fumarate + L-arginine [RHEA:24020]
  Location: Cytoplasm
  Evidence for the pathway: by sequence model

Sub-pathway: N(2)-acetyl-L-ornithine from L-glutamate
Step 2 of 4: Acetylglutamate kinase, gene argB (ECH74115_5419), UniProt B5Z061, EC 2.7.2.8
  N-acetyl-L-glutamate + ATP = N-acetyl-L-glutamyl 5-phosphate + ADP [RHEA:14629]
  Location: Cytoplasm
  Function: Catalyzes the ATP-dependent phosphorylation of N-acetyl-L-glutamate.
  Evidence for the pathway: by sequence model

Pathway: L-arginine biosynthesis (amino-acid biosynthesis) in Escherichia coli O157:H7 (strain EC4115 / EHEC).
